Pathway figure: Core phosphatases of the PI 3-Kinase pathway
Paper: Molecular Pathways: PI 3-Kinase Pathway Phosphatases as Biomarkers for Cancer Prognosis and Therapy. Muhan Chen, et al. Clin Cancer Res. ;20(12):3057-3063. PMC4058638, Figure 1
Candidate Homo sapiens genes, from OCR of the figure and alias matching: PTEN, PHLPP1, PHLPP2

Caption: Core phosphatases of the PI 3-Kinase pathway. PTEN and INPP4b phosphatases inactivate PIP-lipid second messengers to prevent AKT activation. Functionally, they both antagonize class I PI 3-Kinase dependent membrane recruitment of AKT. PHLPP1 and PHLPP2 revert AKT activation by dephosphorylation at Serine 473 to antagonize the phosphorylation that the mTOR Complex 2 carries out on this site. AKT activation signals mTORC1 activation via inhibition of the TSC tumor suppressor complex.Outcome prediction. Phosphatase status at the DNA, RNA or protein level can be used to predict disease outcome.
